Curated chemical-gene interactions, Comparative Toxicogenomics Database
Organism: Rattus norvegicus

Interactions in context:
- the compound inhibits the reaction [Doxorubicin results in increased expression of AKT1 protein] (PMID 34369273, 34605098)
- the compound inhibits the reaction [Methylnitronitrosoguanidine results in increased expression of AKT1 mRNA] (PMID 35103375)
- the compound inhibits the reaction [Doxorubicin results in increased expression of BAX protein] (PMID 34605098)
- the compound inhibits the reaction [Methylnitronitrosoguanidine results in decreased expression of BAX protein] (PMID 35103375)
- the compound inhibits the reaction [Doxorubicin results in decreased expression of BCL2 protein] (PMID 34605098)
- the compound inhibits the reaction [Methylnitronitrosoguanidine results in increased expression of BCL2 protein] (PMID 35103375)
- the compound inhibits the reaction [Methylnitronitrosoguanidine results in increased expression of BSG mRNA] (PMID 35103375)
- the compound inhibits the reaction [Doxorubicin results in increased expression of CASP3 protein] (PMID 34605098)
- the compound inhibits the reaction [Methylnitronitrosoguanidine results in decreased expression of CASP3 protein] (PMID 35103375)
- the compound inhibits the reaction [Methylnitronitrosoguanidine results in decreased expression of CASP9 protein] (PMID 35103375)
- the compound inhibits the reaction [Doxorubicin results in decreased activity of CAT protein] (PMID 34605098)
- the compound inhibits the reaction [Methylnitronitrosoguanidine results in decreased activity of CAT protein] (PMID 35103375)
- the compound inhibits the reaction [Streptozocin results in decreased activity of CAT protein] (PMID 30582900)
- the compound inhibits the reaction [Doxorubicin results in increased expression of FABP3 protein] (PMID 34369273)
- the compound inhibits the reaction [Methylnitronitrosoguanidine results in increased expression of HIF1A mRNA] (PMID 35103375)
- the compound inhibits the reaction [Methylnitronitrosoguanidine results in increased expression of HMGB1 mRNA] (PMID 35103375)
- the compound inhibits the reaction [Doxorubicin results in increased activity of HMGCR protein] (PMID 34605098)
- the compound inhibits the reaction [Doxorubicin results in increased expression of IL6 protein] (PMID 34369273, 34605098)
- the compound inhibits the reaction [Streptozocin results in increased secretion of INS1 protein] (PMID 30582900)
- the compound inhibits the reaction [Methylnitronitrosoguanidine results in increased expression of LDHA mRNA] (PMID 35103375)
- the compound inhibits the reaction [Doxorubicin results in increased expression of MB protein] (PMID 34369273)
- the compound inhibits the reaction [Doxorubicin results in increased expression of NPPB protein] (PMID 34369273)
- the compound inhibits the reaction [Methylnitronitrosoguanidine results in increased expression of PIK3CG mRNA] (PMID 35103375)
- the compound inhibits the reaction [Doxorubicin results in increased expression of PPARG protein] (PMID 34605098)
- the compound inhibits the reaction [Methylnitronitrosoguanidine results in increased expression of SLC16A3 mRNA] (PMID 35103375)
- the compound inhibits the reaction [Doxorubicin results in increased expression of TGFB1 protein] (PMID 34369273)
- the compound inhibits the reaction [Doxorubicin results in increased expression of TNF protein] (PMID 34369273, 34605098)
- the compound inhibits the reaction [Doxorubicin results in increased expression of TNNI3 protein] (PMID 34369273)

Effects on cell and tissue processes:
- the compound inhibits the reaction [Doxorubicin results in increased cardiac Troponin complex], in Serum (PMID 34605098)
- the compound inhibits the reaction [Doxorubicin results in decreased cellular metabolic process], in Myocytes, Cardiac, Cell Line (PMID 34605098)
- the compound inhibits the reaction [Streptozocin results in decreased cholesterol homeostasis], in Serum (PMID 30582900)
- the compound inhibits the reaction [[Streptozocin results in decreased cholesterol homeostasis] which results in decreased abundance of Cholesterol, HDL], in Serum (PMID 30582900)
- the compound inhibits the reaction [[Streptozocin results in decreased cholesterol homeostasis] which results in increased abundance of Cholesterol, LDL], in Serum (PMID 30582900)
- the compound inhibits the reaction [[Streptozocin results in decreased cholesterol homeostasis] which results in increased abundance of Cholesterol, VLDL], in Serum (PMID 30582900)
- the compound inhibits the reaction [[Doxorubicin affects cholesterol metabolic process] which results in increased abundance of Cholesterol], in Serum (PMID 34605098)
- the compound inhibits the reaction [Doxorubicin results in increased creatine kinase activity], in Serum (PMID 34605098)
- the compound inhibits the reaction [Doxorubicin results in decreased cytochrome-c oxidase activity], in Heart, Mitochondria (PMID 34605098)
- the compound inhibits the reaction [[Doxorubicin results in increased detection of oxidative stress] which results in increased abundance of Lipid Peroxides], in Heart, Mitochondria (PMID 34605098)
- the compound inhibits the reaction [[Doxorubicin results in increased detection of oxidative stress] which results in increased abundance of Malondialdehyde], in Heart, Mitochondria (PMID 34605098)
- the compound inhibits the reaction [[Doxorubicin results in increased detection of oxidative stress] which results in increased abundance of Thiobarbituric Acid Reactive Substances], in Heart, Mitochondria (PMID 34605098)
- the compound inhibits the reaction [[Doxorubicin affects fatty acid metabolic process] which results in increased abundance of Fatty Acids, Nonesterified], in Serum (PMID 34605098)
- the compound inhibits the reaction [Streptozocin results in decreased glucose homeostasis], in Serum (PMID 30582900)
- the compound inhibits the reaction [[Streptozocin results in decreased glucose homeostasis] which results in increased abundance of Blood Glucose], in Serum (PMID 30582900)
- the compound inhibits the reaction [[Doxorubicin affects glutathione metabolic process] which results in decreased abundance of Glutathione], in Heart, Mitochondria (PMID 34605098)
- the compound inhibits the reaction [Methylnitronitrosoguanidine results in increased glutathione metabolic process], in Stomach (PMID 35103375)
- the compound inhibits the reaction [Methylnitronitrosoguanidine results in increased glutathione metabolic process], in Liver (PMID 35103375)
- the compound inhibits the reaction [[Methylnitronitrosoguanidine results in increased glutathione metabolic process] which results in decreased abundance of Glutathione], in Stomach (PMID 35103375)
- the compound inhibits the reaction [[Methylnitronitrosoguanidine results in increased glutathione metabolic process] which results in decreased abundance of Glutathione], in Liver (PMID 35103375)
- the compound inhibits the reaction [Streptozocin results in increased glutathione metabolic process], in Kidney (PMID 30582900)
- the compound inhibits the reaction [Streptozocin results in increased glutathione metabolic process], in Liver (PMID 30582900)
- the compound inhibits the reaction [[Streptozocin results in increased glutathione metabolic process] which results in decreased abundance of Glutathione], in Kidney (PMID 30582900)
- the compound inhibits the reaction [[Streptozocin results in increased glutathione metabolic process] which results in decreased abundance of Glutathione], in Liver (PMID 30582900)
- the compound inhibits the reaction [Doxorubicin results in decreased glutathione peroxidase activity], in Heart, Mitochondria (PMID 34605098)
- the compound inhibits the reaction [Doxorubicin results in decreased isocitrate dehydrogenase [NAD(P)+] activity], in Heart, Mitochondria (PMID 34605098)
- the compound inhibits the reaction [Methylnitronitrosoguanidine results in increased L-ascorbic acid metabolic process], in Stomach (PMID 35103375)
- the compound inhibits the reaction [Methylnitronitrosoguanidine results in increased L-ascorbic acid metabolic process], in Liver (PMID 35103375)
- the compound inhibits the reaction [[Methylnitronitrosoguanidine results in increased L-ascorbic acid metabolic process] which results in decreased abundance of Ascorbic Acid], in Stomach (PMID 35103375)
- the compound inhibits the reaction [[Methylnitronitrosoguanidine results in increased L-ascorbic acid metabolic process] which results in decreased abundance of Ascorbic Acid], in Liver (PMID 35103375)
- the compound inhibits the reaction [Doxorubicin results in increased leukocyte migration involved in inflammatory response], in Heart (PMID 34369273)
- the compound inhibits the reaction [Methylnitronitrosoguanidine results in increased lipid oxidation], in Stomach (PMID 35103375)
- the compound inhibits the reaction [Methylnitronitrosoguanidine results in increased lipid oxidation], in Liver (PMID 35103375)
- the compound inhibits the reaction [[Methylnitronitrosoguanidine results in increased lipid oxidation] which results in increased abundance of Thiobarbituric Acid Reactive Substances], in Stomach (PMID 35103375)
- the compound inhibits the reaction [[Methylnitronitrosoguanidine results in increased lipid oxidation] which results in increased abundance of Thiobarbituric Acid Reactive Substances], in Liver (PMID 35103375)
- the compound inhibits the reaction [Doxorubicin results in decreased malate dehydrogenase activity], in Heart, Mitochondria (PMID 34605098)
- the compound inhibits the reaction [[Doxorubicin affects mitochondrial calcium ion homeostasis] which results in increased abundance of Calcium], in Heart, Mitochondria (PMID 34605098)
- the compound inhibits the reaction [Doxorubicin results in decreased NADH dehydrogenase activity], in Heart, Mitochondria (PMID 34605098)
- the compound inhibits the reaction [Methylnitronitrosoguanidine results in increased negative regulation of apoptotic process], in Stomach (PMID 35103375)
- the compound inhibits the reaction [Methylnitronitrosoguanidine results in increased negative regulation of glutathione peroxidase activity], in Stomach (PMID 35103375)
- the compound inhibits the reaction [Methylnitronitrosoguanidine results in increased negative regulation of glutathione peroxidase activity], in Liver (PMID 35103375)
- the compound inhibits the reaction [Methylnitronitrosoguanidine results in increased negative regulation of superoxide dismutase activity], in Stomach (PMID 35103375)
- the compound inhibits the reaction [Methylnitronitrosoguanidine results in increased negative regulation of superoxide dismutase activity], in Liver (PMID 35103375)
- the compound inhibits the reaction [Streptozocin results in increased negative regulation of superoxide dismutase activity], in Kidney (PMID 30582900)
- the compound inhibits the reaction [Streptozocin results in increased negative regulation of superoxide dismutase activity], in Liver (PMID 30582900)
- the compound inhibits the reaction [Streptozocin results in increased N-terminal protein amino acid N-linked glycosylation], in Serum (PMID 30582900)
- the compound inhibits the reaction [Doxorubicin results in decreased oxoglutarate dehydrogenase (succinyl-transferring) activity], in Heart, Mitochondria (PMID 34605098)
- the compound inhibits the reaction [[Doxorubicin affects reactive oxygen species metabolic process] which results in increased abundance of Reactive Oxygen Species], in Myocytes, Cardiac, Cell Line (PMID 34605098)
- the compound inhibits the reaction [Doxorubicin affects regulation of heart rate], in Heart (PMID 34369273)
- the compound inhibits the reaction [Doxorubicin results in decreased succinate dehydrogenase activity], in Heart, Mitochondria (PMID 34605098)
- the compound inhibits the reaction [Doxorubicin results in decreased superoxide dismutase activity], in Heart, Mitochondria (PMID 34605098)
- the compound inhibits the reaction [Streptozocin results in decreased triglyceride homeostasis], in Serum (PMID 30582900)
- the compound inhibits the reaction [[Streptozocin results in decreased triglyceride homeostasis] which results in increased abundance of Triglycerides], in Serum (PMID 30582900)
- the compound inhibits the reaction [[Doxorubicin affects triglyceride metabolic process] which results in increased abundance of Triglycerides], in Serum (PMID 34605098)
- the compound inhibits the reaction [Methylnitronitrosoguanidine results in increased vitamin E metabolic process], in Stomach (PMID 35103375)
- the compound inhibits the reaction [Methylnitronitrosoguanidine results in increased vitamin E metabolic process], in Liver (PMID 35103375)
- the compound inhibits the reaction [[Methylnitronitrosoguanidine results in increased vitamin E metabolic process] which results in decreased abundance of Vitamin E], in Stomach (PMID 35103375)
- the compound inhibits the reaction [[Methylnitronitrosoguanidine results in increased vitamin E metabolic process] which results in decreased abundance of Vitamin E], in Liver (PMID 35103375)

Compound: corilagin (MeSH C049096)
